Pathway figure: Irradiation-induced exosomal HMGB1 to confer radioresistance via the PI3K/AKT/FOXO3A signaling pathway in ESCC
Paper: Irradiation-induced exosomal HMGB1 to confer radioresistance via the PI3K/AKT/FOXO3A signaling pathway in ESCC. Xingyu Du, et al. J Transl Med. 2022;20:507. PMC9636677, F6
Candidate Homo sapiens genes, from OCR of the figure and alias matching: HMGB1, BAX, BCL2, CDK1, CCNB1

Caption: Irradiation-induced release of exosomal HMGB1, which is received by recipient cells and activates the PI3K-AKT-FOXO3A pathway mechanism diagram
